Curated model of A. baumannii ATCC 19606 (BioModels MODEL2406250008): Aminobenzoate degradation
Organism: Acinetobacter baumannii ATCC 19606 = CIP 70.34 = JCM 6841
4 reactions and 17 genes.

1. Anthranilate,NADH:oxygen oxidoreductase (1,2-hydroxylating, deaminating, decarboxylating), EC 1.14.12.1
   Anthranilate + Oxygen + NADH + H+ -> Catechol + Ammonia + CO2 + NAD+  (cytoplasm)
   Genes: PROKKA_02925 and PROKKA_02926

2. anthranilate,NADPH:oxygen oxidoreductase (1,2-hydroxylating, deaminating, decarboxylating), EC 1.14.12.1
   Anthranilate + Oxygen + NADPH + H+ -> Catechol + Ammonia + CO2 + NADP+  (cytoplasm)
   Genes: PROKKA_02925 and PROKKA_02926

3. (S)-3-hydroxybutanoyl-CoA hydro-lyase, EC 4.2.1.17
   (S)-3-Hydroxybutanoyl-CoA <-> Crotonoyl-CoA + H2O  (cytoplasm)
   Genes: PROKKA_00996 or PROKKA_00568 or PROKKA_03338 or PROKKA_03672 or PROKKA_03728 or PROKKA_03089 or PROKKA_01638 or PROKKA_02023 or PROKKA_03742 or PROKKA_03721 or PROKKA_03671 or PROKKA_00204 or PROKKA_00821 or PROKKA_00997

4. mandelamide hydrolase, EC 3.5.1.86
   H2O + (R)-Mandelamide <-> Ammonia + (R)-Mandelate  (cytoplasm)
   Genes: PROKKA_02867